A KEGG ortholog group

Diseases
- Joubert syndrome and related disorders (H00530)

Functional classification
- KEGG Orthology (KO) > Brite Hierarchies > Protein families: signaling and cellular processes > Cilium and associated proteins
- Cilium and associated proteins > Primary cilia and associated proteins > Other primary cilia associated proteins

The ortholog described above: LisH domain-containing protein ARMC9
KEGG ortholog K22864
Symbol: ARMC9

Genes in model organisms
- Homo sapiens (human): ARMC9
- Mus musculus (house mouse): Armc9
- Caenorhabditis elegans (nematode): F59G1.4
- Rattus norvegicus (rat): Armc9
- Danio rerio (zebrafish): armc9

References
- Kiniwa Y et al. Tumor antigens isolated from a patient with vitiligo and T-cell-infiltrated melanoma. Cancer Res 61:7900-7 (2001) PMID:11691810
